EC 1.14.14.84: linalool 8-monooxygenase (BRENDA)
Reaction: (6E)-8-hydroxylinalool + [reduced NADPH-hemoprotein reductase] + O2 = (6E)-8-oxolinalool + [oxidized NADPH-hemoprotein reductase] + 2 H2O
Class: Oxidoreductases > Acting on paired donors, with incorporation or reduction of molecular oxygen > With reduced flavin or flavoprotein as one donor, and incorporation of one atom of oxygen into the other donor
Synonyms: CYP111A2, cytochrome P-450 linalool 8-hydroxylase, cytochrome P-450-dependent linalool 8-hydroxylase, Cytochrome P450 111, Cytochrome P450lin, EC 1.14.13.151, EC 1.14.99.28, LIN reductase, linalool hydroxylase, linalool-8-monooxygenase, oxygenase, linalool 8-mono-, P45O1in

Protein in Pseudomonas putida: PpG777 [Bhattacharyya 1984]; i.e. Pseudomonas incognita [Ullah 1990]; studied in [Bernhardt 1992]; linC (Q59723) (a D110R strain, gene linC) [Ropp 1993]
Reaction and mechanism in Pseudomonas putida: linalool + 2 [reduced NADPH-hemoprotein reductase] + 2 O2 = (6E)-8-oxolinalool + 2 [oxidized NADPH-hemoprotein reductase] + 3 H2O (mixed function monooxygenase consisting of LIN-reductase, Fe2S2-redoxin and cytochrome LIN P-450) [Ullah 1990]
Natural substrates and products in Pseudomonas putida: 3,7-dimethylocta-1,6-dien-3-ol + [reduced NADPH-hemoprotein reductase] + O2 -> (E)-3,7-dimethylocta-1,6-dien-3,8-diol + [oxidized NADPH-hemoprotein reductase] + H2O (linalool, initial reaction in linalool catabolism) [Ullah 1990]; linalool + 2 [reduced NADPH-hemoprotein reductase] + 2 O2 -> (6E)-8-oxolinalool + 2 [oxidized NADPH-hemoprotein reductase] + 3 H2O [Ullah 1990, Ropp 1993]
Substrates and products in Pseudomonas putida: 3,7-dimethylocta-1,6-dien-3-ol + [reduced NADPH-hemoprotein reductase] + O2 -> (E)-3,7-dimethylocta-1,6-dien-3,8-diol + [oxidized NADPH-hemoprotein reductase] + H2O (both isomers of linalool, strict substrate specificity: geraniol, nerol or citronellol are not hydroxylated) [Bhattacharyya 1984]; 6-methyl-hex-5-en-2-ol + [reduced NADPH-hemoprotein reductase] + O2 => 6-methyl-hex-5-en-2-one + [oxidized NADPH-hemoprotein reductase] + H2O [Bhattacharyya 1984]; overview: synthetic analogues of linalool [Bhattacharyya 1984]; (6E)-8-hydroxylinalool + [reduced NADPH-hemoprotein reductase] + O2 -> (6E)-8-oxolinalool + [oxidized NADPH-hemoprotein reductase] + H2O (product: product analysis by mass spectrometry) [Ullah 1990]; (E)-3,7-dimethylocta-1,6-dien-3,8-diol + [reduced NADPH-hemoprotein reductase] + O2 -> 8-oxolinalool + [oxidized NADPH-hemoprotein reductase] + H2O (8-hydroxylinalool) [Ullah 1990]; 3,7-dimethylocta-1,6-dien-3-ol + [reduced NADPH-hemoprotein reductase] + O2 -> (E)-3,7-dimethylocta-1,6-dien-3,8-diol + [oxidized NADPH-hemoprotein reductase] + H2O (product: 8-hydroxylinalool) [Ullah 1990]; linalool + 2 [reduced NADPH-hemoprotein reductase] + 2 O2 -> (6E)-8-oxolinalool + 2 [oxidized NADPH-hemoprotein reductase] + 3 H2O (overall reaction; product: product analysis by mass spectrometry) [Ullah 1990]; linalool + NADH + O2 <=> (6E)-8-hydroxylinalool + NAD+ + H2O [Ullah 1990]; linalool + [reduced NADPH-hemoprotein reductase] + O2 -> (6E)-8-hydroxylinalool + [oxidized NADPH-hemoprotein reductase] + H2O (product: product analysis by mass spectrometry) [Ullah 1990]; the enzyme does not perform 10-methyl hydroxylation of linalool [Ullah 1990]
Cofactors in Pseudomonas putida: cytochrome P450 [Ullah 1990, Ropp 1993]; heme [Ullah 1990, Ropp 1993]; redoxin (an Fe2/S2/Cys4 protein) [Ullah 1990]
Metals and ions in Pseudomonas putida: Fe2+ (requirement of two enzyme components, iron-heme protein and iron-sulfur protein) [Ullah 1990]; Fe2+ (heme-containing cytochrome P450 enzyme) [Ullah 1990, Ropp 1993]
Inhibitors (-) in Pseudomonas putida: CO (complete inhibition; complete inhibition of the oxidation reactions) [Ullah 1990]
kcat in Pseudomonas putida: overview: values for cytochrome LIN P-450 with various synthetic substrates [Bhattacharyya 1984]; 2 s-1 for NADH (substrate-stimulated NADH oxidation using excess amounts of P-450 and FAD component of the enzyme) [Ullah 1990]; 32 s-1 for NADH (substrate-stimulated NADH oxidation using excess amounts of iron-sulfur and FAD component of the enzyme) [Ullah 1990]; 43 s-1 for NADH (substrate-stimulated NADH oxidation using excess amounts of iron sulfur and P-450 component of the enzyme) [Ullah 1990]
Specific activity in Pseudomonas putida: 0.0042 µmol/min/mg (reductase) [Ullah 1990]; 0.014 µmol/min/mg (purified enzyme, pH 7.4, temperature not specified in the publication) [Ullah 1990]
Function in Pseudomonas putida: metabolism (the enzyme catalyzes the first step in linalool catabolism) [Ullah 1990]; analysis of the heme-thiolate reaction center, molecular domains of substrate specificity, redox-pair interactions, and the regulation of the reaction cycle, overview [Ullah 1990]; evolution (P45O1in is a member of the CYPIll P-450 monooxygenase gene family) [Ropp 1993]; metabolism (P-4501in catalyzes the 8-methyl hydroxylation of linalool as the first committed step of its utilization by Pseudomonas putida as the sole carbon source) [Ropp 1993]; P-4501in exhibits conservation in the axial cysteine heme ligand-containing peptide and the threonine region postulated to form an 02-binding pocket [Ropp 1993]
Localisation in Pseudomonas putida: cytoplasm [Ullah 1990]
Source tissue in Pseudomonas putida: strain PpG777 utilizes linalool as sole carbon and energy source [Ullah 1990]
Subunits in Pseudomonas putida: monomer (1 * 44000, SDS-PAGE, 1 * 43700, about, sequence calculation) [Ullah 1990]; enzyme consists of LIN-reductase, MW 44000 Da, and Fe2S2-redoxin, MW 10700 Da, and cytochrome LIN-P450, MW 47000 Da, SDS-PAGE [Ullah 1990]
Molecular weight in Pseudomonas putida: multi-component enzyme consisting of LIN-reductase, Fe2-S2-redoxin and cytochrome LIN-P450. MW of the reductase: 43700 Da, analytical data from amino acid composition and prosthetic group quantification, 45000 Da, gel filtration. MW of Fe2-S2-redoxin: 11000 Da, gel filtration, 12800 Da, analytical data from amino acid composition and prosthetic group quantification. MW of cytochrome LIN-P450: 44800 Da, analytical data from amino acid composition and prosthetic group quantification, 45000 Da, gel filtration [Ullah 1990]; 43700 Da (1 * 44000, SDS-PAGE, 1 * 43700, about, sequence calculation) [Ullah 1990]; 44000 Da (1 * 44000, SDS-PAGE, 1 * 43700, about, sequence calculation) [Ullah 1990]; 45000 Da (gel filtration) [Ullah 1990]
pH optimum in Pseudomonas putida: 7 (assay at) [Bhattacharyya 1984]; 7.4 (assay at) [Ullah 1990]
Temperature optimum in Pseudomonas putida: 25 °C (assay at) [Bhattacharyya 1984]
pI in Pseudomonas putida: 4.65 (sequence calculation) [Ullah 1990]
Storage in Pseudomonas putida: -196°C, LIN-redoxin reductase and cytochrome LINP-450 in solution stable over a long period after ultrafiltration or dialysis and repeated freeze/thaw-cycles [Ullah 1990]; 0°C, LIN-redoxin loses its prosthetic group, 5 mM DTT retards apoprotein formation [Ullah 1990]
Cloning in Pseudomonas putida: gene linC, DNA and amino acid sequence determination and analysis, constitutive functional expression in Escherichia coli from plasmid pUC18 under control of the lac promoter [Ropp 1993]
Purification in Pseudomonas putida: native enzyme by anion exchange chromatography, ammonium sulfate fractionation, a second step of anion exchange chromatography, affinity chromatography, a thrid step of anion exchange chromatography, and two further different steps of affinity chromatography to over 90% hommogeneity [Ullah 1990]; purification of 3 enzyme components: iron-sulphur, FAD and P-450 [Ullah 1990]; recombinant enzyme from Escherichia coli by anion exchange chromatography, ammonium sulfate fractionation, gel filtration, and a second step of anion exchange chromatography [Ropp 1993]
Names used in Pseudomonas putida: cytochrome P-450 linalool 8-hydroxylase [Ullah 1990]; cytochrome P-450-dependent linalool 8-hydroxylase [Ullah 1990]; LIN reductase [Ullah 1990]; P45O1in [Ropp 1993]

Protein in Novosphingobium aromaticivorans: studied in [Bell 2010]
Natural substrates and products in Novosphingobium aromaticivorans: linalool + 2 [reduced NADPH-hemoprotein reductase] + 2 O2 -> (6E)-8-oxolinalool + 2 [oxidized NADPH-hemoprotein reductase] + 3 H2O [Bell 2010]
Substrates and products in Novosphingobium aromaticivorans: linalool + 2 [reduced NADPH-hemoprotein reductase] + 2 O2 -> (6E)-8-oxolinalool + 2 [oxidized NADPH-hemoprotein reductase] + 3 H2O (product: NMR spectroscopy product analysis) [Bell 2010]
Cofactors in Novosphingobium aromaticivorans: cytochrome P450 [Bell 2010]; heme (dependent on) [Bell 2010]
Metals and ions in Novosphingobium aromaticivorans: Fe2+ (in the heme cofactor) [Bell 2010]
Function in Novosphingobium aromaticivorans: evolution (the enzyme belongs to the CYP111 family of heme-dependent cytochrome P450 monooxygenases) [Bell 2010]
Variants in Novosphingobium aromaticivorans: interaction and coupling of CYP enzyme reactions from Novosphingobium aromaticivorans with ferredoxin reductases ArR from Novosphingobium aromaticivorans and PdR from from Rhodopseudomonas palustris CGA009, activity reconstitution with the electron transfer system of ArR and Arx, overview [Bell 2010]
pH optimum in Novosphingobium aromaticivorans: 7.4 (assay at) [Bell 2010]
Temperature optimum in Novosphingobium aromaticivorans: 30 °C (assay at) [Bell 2010]
Cloning in Novosphingobium aromaticivorans: CYP111A2 cloning, expression in Escherichia coli strain DH5alpha [Bell 2010]
Purification in Novosphingobium aromaticivorans: recombinant enzyme from Escherichia coli by ultrafiltration and anion exchange chromatography [Bell 2010]
Names used in Novosphingobium aromaticivorans: CYP111A2 [Bell 2010]; linalool hydroxylase [Bell 2010]

Protein in Pseudomonas putida PpG777: PpG777 [Bhattacharyya 1984]; i.e. Pseudomonas incognita [Ullah 1990]; linC (Q59723) (a D110R strain, gene linC) [Ropp 1993]
Natural substrates and products in Pseudomonas putida PpG777: 3,7-dimethylocta-1,6-dien-3-ol + [reduced NADPH-hemoprotein reductase] + O2 -> (E)-3,7-dimethylocta-1,6-dien-3,8-diol + [oxidized NADPH-hemoprotein reductase] + H2O (linalool, initial reaction in linalool catabolism) [Ullah 1990]; linalool + 2 [reduced NADPH-hemoprotein reductase] + 2 O2 -> (6E)-8-oxolinalool + 2 [oxidized NADPH-hemoprotein reductase] + 3 H2O [Ullah 1990, Ropp 1993]
Substrates and products in Pseudomonas putida PpG777: 3,7-dimethylocta-1,6-dien-3-ol + [reduced NADPH-hemoprotein reductase] + O2 -> (E)-3,7-dimethylocta-1,6-dien-3,8-diol + [oxidized NADPH-hemoprotein reductase] + H2O (both isomers of linalool, strict substrate specificity: geraniol, nerol or citronellol are not hydroxylated) [Bhattacharyya 1984]; 6-methyl-hex-5-en-2-ol + [reduced NADPH-hemoprotein reductase] + O2 => 6-methyl-hex-5-en-2-one + [oxidized NADPH-hemoprotein reductase] + H2O [Bhattacharyya 1984]; overview: synthetic analogues of linalool [Bhattacharyya 1984]; (E)-3,7-dimethylocta-1,6-dien-3,8-diol + [reduced NADPH-hemoprotein reductase] + O2 -> 8-oxolinalool + [oxidized NADPH-hemoprotein reductase] + H2O (8-hydroxylinalool) [Ullah 1990]; 3,7-dimethylocta-1,6-dien-3-ol + [reduced NADPH-hemoprotein reductase] + O2 -> (E)-3,7-dimethylocta-1,6-dien-3,8-diol + [oxidized NADPH-hemoprotein reductase] + H2O (product: 8-hydroxylinalool) [Ullah 1990]; the enzyme does not perform 10-methyl hydroxylation of linalool [Ullah 1990]

Protein in Novosphingobium aromaticivorans ATCC 700278D-5: studied in [Bell 2010]
Natural substrates and products in Novosphingobium aromaticivorans ATCC 700278D-5: linalool + 2 [reduced NADPH-hemoprotein reductase] + 2 O2 -> (6E)-8-oxolinalool + 2 [oxidized NADPH-hemoprotein reductase] + 3 H2O [Bell 2010]

References:
[Bhattacharyya 1984] Bhattacharyya, P.K.; Samanta, T.B.; Ullah, A.H.J.; Gunsalus, I.C. Chemical probes into the active centre of a heme thiolate monoxygenase (1984), Proc. Indian Acad. Sci. Chem. Sci., 93, 1289-1304.
[Ullah 1990] Ullah, A.H.J.; Murray, R.I.; Bhattacharyya, P.K.; Wagner, G.C.; Gunsalus, I.C. Protein components of a cytochrome P-450 linalool 8-methyl hydroxylase (1990), J. Biol. Chem., 265, 1345-1351.
[Bernhardt 1992] Bernhardt, R.; Gunsalus I.C. Reconstitution of cytochrome P4502B4 (LM2) activity with camphor and linalool monooxygenase electron donors (1992), Biochem. Biophys. Res. Commun., 187, 310-317.
[Bell 2010] Bell, S.G.; Dale, A.; Rees, N.H.; Wong, L.L. A cytochrome P450 class I electron transfer system from Novosphingobium aromaticivorans (2010), Appl. Microbiol. Biotechnol., 86, 163-175.
[Ropp 1993] Ropp, J.; Gunsalus, I.; Sligar, S. Cloning and expression of a member of a new cytochrome P-450 family: Cytochrome P-450lin (CYP111) from Pseudomonas incognita (1993), J. Bacteriol., 175, 6028-6037.